Relations of Homo sapiens ANKK1 in HumanCyc, through Pathway Commons
These relations were computed from reaction records, so a cited paper may support only one of the underlying steps.

ANKK1 catalyses a step that follows the step catalysed by OGA [PMID 11788610].